SdhR regulon
Chromobacterium violaceum ATCC 12472, RegPrecise 3

Biological process: Tricarboxylic acid cycle
Regulator family: GntR/Others
Regulator locus tag: CV1063
Regulog: SdhR - Various betaproteobacteria
Regulator type: Transcription factor
Size: 15 genes in 2 operons
Method: comparative genomics reconstruction; positions are relative to the first gene's start codon

Regulated operons:
- sdhR-CV1064-sdhC-sdhD-sdhA-sdhB-COG2938-gltA-odhA-sucB-CV1073-lpdA-sucC-sucD. Site: TCTTATGTCTTATATAAGACTTATCT at 77 (score 7). Genes: sdhR (CV1063): Transcriptional regulator of TCA cycle, GntR family; CV1064: hypothetical protein; sdhC (CV1065): Succinate dehydrogenase cytochrome b-556 subunit; sdhD (CV1066): Succinate dehydrogenase, hydrophobic subunit, cytochrome b556; sdhA (CV1067): Succinate dehydrogenase flavoprotein subunit (EC 1.3.99.1); sdhB (CV1068): Succinate dehydrogenase iron-sulfur protein (EC 1.3.99.1); COG2938 (CV1069): succinate dehydrogenase iron-sulfur subunit; gltA (CV1070): Citrate synthase (si) (EC 2.3.3.1); odhA (CV1071): 2-oxoglutarate dehydrogenase E1 component (EC 1.2.4.2); sucB (CV1072): Dihydrolipoamide succinyltransferase component (E2) of 2-oxoglutarate dehydrogenase complex (EC 2.3.1.61); CV1073: hypothetical protein; lpdA (CV1074): Dihydrolipoamide dehydrogenase of 2-oxoglutarate dehydrogenase (EC 1.8.1.4); sucC (CV1075): Succinyl-CoA ligase [ADP-forming] beta chain (EC 6.2.1.5); sucD (CV1076): Succinyl-CoA ligase [ADP-forming] alpha chain (EC 6.2.1.5).
- mdh. Site: AGATAAGTCTTATATAAGACATAAGA at -162 (score 7). Genes: mdh (CV1062): Malate dehydrogenase (EC 1.1.1.37).
